# 4-Chloroacetophenone
KEGG compound C06647
Also called: p-Chloroacetophenone

[Properties]
* Formula: C8H7ClO
* Exact mass: 154.0185
* Mol weight: 154.5936

[Reactions]
* 4-Chloroacetophenone <=> 4-Chlorobenzaldehyde + CO2 (R05344)
* 2-(4'-Chlorophenyl)-3,3-dichloropropenoate <=> 4-Chloroacetophenone (R05480)

[Cross-references]
* CAS: 99-91-2
* PubChem: 8873
* 3DMET: B01016
* NIKKAJI: J38.176D
